SynGO synapse annotation of Rps27
GO-CAM causal activity model. Organism: Mus musculus.
Rationale: 18/5/2018 Pim rule: NAS_CPLX_1 rationale: Ribosomes are present in the axonal compartment (Fig.1, RL22 used as marker protein using the RiboTag mouse line; electron and fluorescence microscopy) and protein translation is shown to occur in this compartment (PMID:27321671). RS27 is a generally accepted constituent of the ribosome. No functions of RS27 are known independent from the ribosomal complex. Inference to term "translation (GO:0006412)" occurs_in "presynapse (GO:0098793)" is trivial. C_ref CC: SynGO ID #1681 ("presynaptic ribosome") P_inf CC: SynGO ID #3656 Complex membership: RS27 protein is a fixed member of the 40S ribosomal subunit complex. - Shown in crystal structure (PMID:28138070, Fig.1, name:es27) - GO annotations to "structural constituent of ribosome (GO:0003735)" (ISO and IEA). Experimental description: Title: "Comparative Study of Human and Mouse Postsynaptic Proteomes Finds High Compositional Conservation and Abundance Differences for Key Synaptic Proteins"
Gene products: Rps27

Annotated activities:
1. activity of Rps27 [PMID 23071613]
   part of: translation at presynapse (occurs in cerebral cortex) [PMID 23071613]